Relations of Homo sapiens LMAN2L in Comparative Toxicogenomics Database, through Pathway Commons
Pathway Commons computed the links between genes from records about chemicals. Many just mean that two genes share a chemical or a treatment in the cited papers.

LMAN2L is affected by (-)-epigallocatechin 3-gallate [PMID 22079256]; 2-methylcholine [PMID 21179406]; 4,4'-sulfonyldiphenol [PMID 34186270]; Aflatoxin B2 alpha [PMID 30157460]; CGP 52608 [PMID 28238834]; Lactic Acid [PMID 30851411]; acrolein [PMID 32699268]; acrylamide [PMID 32763439]; aflatoxin B1 [PMID 30157460]; alpha-pinene [PMID 32699268]; benzo[a]pyrene [PMID 27901495]; benzo[e]pyrene [PMID 30157460]; bisphenol A [PMID 31601247, 34186270]; cisplatin [PMID 27392435, 27594783]; copper(II) sulfate [PMID 19549813]; cyclosporin A [PMID 25562108]; doxorubicin [PMID 29803840]; methapyrilene [PMID 30157460]; ozone [PMID 32699268, 35430440]; potassium chromate [PMID 22079256]; volatile organic compound [PMID 32699268].
LMAN2L is in a complex with RORA.